Tropane, piperidine and pyridine alkaloid biosynthesis in Xylella fastidiosa
Subsystem of Oliveira2022 - GSM Model of the Xylella fastidiosa’s_iMS508 (BioModels MODEL2205020002), a genome-scale metabolic model of Xylella fastidiosa. It holds 4 reactions and 4 genes.

1. Cocaine+H2O=>Ecgoninemethylester+Benzoate, EC 3.1.1.84, 3.1.1.1
   Cocaine + H2O -> Ecgonine methyl ester + Benzoate  (cytoplasmic)
   Genes: B9J09_RS06730 or B9J09_RS09485 or B9J09_RS10560

2. L-Phenylalanine+2-Oxoglutarate<=>Phenylpyruvate+L-Glutamate, EC 2.6.1.57, 2.6.1.5, 2.6.1.1, 2.6.1.9
   L-Phenylalanine + 2-Oxoglutarate <-> Phenylpyruvate + L-Glutamate  (cytoplasmic)
   Genes: B9J09_RS00150

3. Cocaine+H2O=>Ecgoninemethylester+Benzoate, EC 3.1.1.1
   Cocaine + H2O -> Benzoate + Ecgonine methyl ester  (extracellular)
   Genes: B9J09_RS10560 or B9J09_RS06730

4. Cocaine+H2O=>Ecgoninemethylester+Benzoate, EC 3.1.1.1
   H2O + Cocaine -> Benzoate + Ecgonine methyl ester  (periplasmic)
   Genes: B9J09_RS06730 or B9J09_RS10560